MAPKAPK2 (Homo sapiens): relations recorded in HumanCyc
These relations were computed from reaction records, so a cited paper may support only one of the underlying steps.

MAPKAPK2 catalyses a step that follows the step catalysed by OGA [PMID 8774846, 11788610].